Kinetic measurements of one enzymatic reaction
Thermotoga maritima: Acting on carbohydrates and derivatives (EC 5.1.3), iolO (Q9WYP7). Source: TM0416, a Hyperthermophilic Promiscuous Nonphosphorylated Sugar Isomerase, Catalyzes Various C5 and C6 Epimerization Reactions (PMID 28258150).
  forward direction; cofactor Mn2+; rate law Michaelis-Menten; recombinant; 70 °C; kcat/Km(D-Threose) 2.833 ± 0.1667 M^-1 s^-1, Vmax 1.067e-05 ± 5e-07 mol s^-1 g^-1, concentration(D-Threose) 0.005 to 0.1 M, concentration(Mn2+) 0.001 M, kcat 0.65 ± 0.03167 s^-1, concentration(unknown compound) 1 mg/ml, Km(D-Threose) 0.232 ± 0.007 M
  forward direction; cofactor Mn2+

Reaction: D-Threose <-> D-Erythrulose (SABIO-RK)